GMP biosynthesis via salvage pathway in Escherichia fergusonii (strain ATCC 35469 / DSM 13698 / CCUG 18766 / IAM 14443 / JCM 21226 / LMG 7866 / NBRC 102419 / NCTC 12128 / CDC 0568-73)

Class: Purine metabolism

Sub-pathway: GMP from guanine
Step 1 of 1: Xanthine-guanine phosphoribosyltransferase, gene gpt (EFER_2740), UniProt B7LNG2, EC 2.4.2.-, 2.4.2.22
  guanine + 5-phospho-alpha-D-ribose 1-diphosphate => GMP + diphosphate [RHEA:25424]
  xanthine + 5-phospho-alpha-D-ribose 1-diphosphate => XMP + diphosphate [RHEA:10800]
  hypoxanthine + 5-phospho-alpha-D-ribose 1-diphosphate => IMP + diphosphate [RHEA:17973]
  Cofactors: Mg(2+)
  Location: Cell inner membrane; Peripheral membrane protein
  Function: Purine salvage pathway enzyme that catalyzes the transfer of the ribosyl-5-phosphate group from 5-phospho-alpha-D-ribose 1-diphosphate (PRPP) to the N9 position of the 6-oxopurines guanine and xanthine to form the corresponding ribonucleotides GMP (guanosine 5'-monophosphate) and XMP (xanthosine 5'-monophosphate), with the release of PPi. To a lesser extent, also acts on hypoxanthine.
  Evidence for the pathway: by sequence model
